Compound: 1,3-Diaminopropane
KEGG compound C00986
Also called: Trimethylenediamine; 1,3-Propanediamine; Propane-1,3-diamine

Properties:
- Formula: C3H10N2
- Exact mass: 74.0844
- Mol weight: 74.13

Reactions:
- Spermidine + Oxygen + H2O <=> 1,3-Diaminopropane + 4-Aminobutyraldehyde + Hydrogen peroxide (R01914, EC 1.5.3.14, 1.5.99.6)
- Spermidine + Acceptor + H2O <=> 1,3-Diaminopropane + 4-Aminobutyraldehyde + Reduced acceptor (R01915, EC 1.5.99.6)
- Putrescine + Spermidine <=> sym-Homospermidine + 1,3-Diaminopropane (R01919, EC 2.5.1.44, 2.5.1.45)
- 1,3-Diaminopropane + Oxygen + H2O <=> 3-Aminopropanal + Ammonia + Hydrogen peroxide (R03139, EC 1.4.3.21, 1.4.3.22)
- S-Adenosylmethioninamine + 1,3-Diaminopropane <=> 5'-Methylthioadenosine + Norspermidine + H+ (R03271, EC 2.5.1.23)
- [eIF5A-precursor]-lysine + Spermidine <=> [eIF5A-precursor]-deoxyhypusine + 1,3-Diaminopropane (R05329, EC 2.5.1.46)
- Dehydrospermidine + [eIF5A-precursor]-lysine <=> N-(4-Aminobutylidene)-[eIF5A-precursor]-lysine + 1,3-Diaminopropane (R07479, EC 2.5.1.46)
- L-2,4-Diaminobutanoate <=> 1,3-Diaminopropane + CO2 (R07650, EC 4.1.1.86)
- N8-Acetylspermidine + Oxygen + H2O <=> 1,3-Diaminopropane + N4-Acetylaminobutanal + Hydrogen peroxide (R09075, EC 1.5.3.15)
- 1,3-Diaminopropane + L-Aspartate 4-semialdehyde + NADPH + H+ <=> Carboxynorspermidine + H2O + NADP+ (R09080, EC 1.5.1.43)

Pathways:
- Glycine, serine and threonine metabolism (map00260)
- Arginine and proline metabolism (map00330)
- beta-Alanine metabolism (map00410)
- Biosynthesis of various siderophores (map00975)
- Metabolic pathways (map01100)
- Biosynthesis of secondary metabolites (map01110)
- Microbial metabolism in diverse environments (map01120)

Modules:
- Schizokinen biosynthesis, glutamate => schizokinen (M01054)

Cross-references:
- CAS: 109-76-2
- PubChem: 4233
- ChEBI: 15725
- KNApSAcK: C00007404
- PDB-CCD: 13D[PDBj]
- NIKKAJI: J1.969K
